Organism: Saccharomyces cerevisiae S288C
Source: CYC2008 curated catalogue

Subunits:
DIP2
PWP2
UTP13
UTP18
UTP21
UTP6

Method: Affinity Capture-MS
References: PMID 14759368

Complex: UTP B complex